Organism: Mus musculus
Source: CORUM 5.0

Subunits:
Csf2rb
Shc1

Complex: Il3rb1-Shc complex, IL-3-stimulated